2,4-dichlorotoluene degradation (MetaCyc pathway; reactions matched in BKMS-react)

1. cis-3-chloro-2-methyldienelactone + H2O = 3-chloro-2-methylmaleylacetate
   enzyme: carboxymethylenebutenolidase (EC 3.1.1.45) [Saccharomyces cerevisiae S288C YDL086W; Escherichia coli K-12 ysgA]; no enzyme assigned
   note: natural substrates
   ids: KEGG R09220; MetaCyc RXN-10107; BRENDA BS364270,BS364271
2. 4,6-Dichloro-3-methylcatechol + Oxygen <=> 3,5-Dichloro-2-methylmuconate
   enzyme:  (EC 1.13.11)
   note: 4,6-dichloro-3-methylcatechol 1,2-dioxygenase; natural substrates
   ids: KEGG R09214; MetaCyc RXN-10096
3. 2-Chloro-5-methyl-cis-dienelactone + H2O <=> 2-Chloro-5-methylmaleylacetate
   enzyme:  (EC 3.1.1); carboxymethylenebutenolidase (EC 3.1.1.45) [Saccharomyces cerevisiae S288C YDL086W; Escherichia coli K-12 ysgA]
   note: natural substrates
   ids: KEGG R09222; MetaCyc RXN-10106
4. 2,4-dichlorotoluene + dioxygen + NADH + H+ = (1R,2S)-4,6-dichloro-3-methylcyclohexa-3,5-diene-1,2-diol + NAD+
   enzyme: chlorobenzene dioxygenase (EC 1.14.12.26)
   note: natural substrates
   ids: MetaCyc RXN-10090
5. 2-(2,4-dichloro-5-oxofuran-2-yl)propanoate = 3,5-dichloro-2-methyl-muconate + H+
   enzyme: Chloromuconate cycloisomerase (EC 5.5.1.7)
   note: natural substrates
   ids: MetaCyc RXN-10100
6. 2-(2,4-dichloro-5-oxofuran-2-yl)propanoate = 2-chloro-5-methyl-dienelactone + chloride + H+
   enzyme: no enzyme assigned
   note: natural substrates
   ids: MetaCyc RXN-17090
7. 3,5-Dichloro-2-methylmuconate <=> 3,5-Dichloro-2-methylmuconolactone
   enzyme: Chloromuconate cycloisomerase (EC 5.5.1.7)
   note: natural substrates
   ids: KEGG R09215; MetaCyc RXN-10099
8. (1R,2S)-4,6-dichloro-3-methylcyclohexa-3,5-diene-1,2-diol + NAD+ = 4,6-dichloro-3-methylcatechol + NADH + H+
   enzyme: chlorobenzene dihydrodiol dehydrogenase (EC 1.3.1.119)
   note: natural substrates
   ids: MetaCyc RXN-10093
9. 3,5-Dichloro-2-methylmuconolactone <=> 3-Chloro-2-methyldienelactone + Hydrochloric acid
   enzyme:  (EC 4.5.1); Chloromuconate cycloisomerase (EC 5.5.1.7)
   note: natural substrates
   ids: KEGG R09217; MetaCyc RXN-10101
Gene names in square brackets are Swiss-Prot proteins with that EC number.